One subsystem of iWFL_1372, a genome-scale metabolic model of Escherichia coli W: 1 reaction and 4 genes.

1. Salmochelin S4 Fe III transport via ton system extracellular
   H+ [periplasm] + Salmochelin-S4-Fe-III [extracellular space] → H+ [cytosol] + Salmochelin-S4-Fe-III [periplasm]
   Genes: fepA and yfcF and rbsD and kup

Subsystem: Transport Outer Membrane